Relations of Homo sapiens DUSP18 in Comparative Toxicogenomics Database, through Pathway Commons
This database curates links between chemicals and genes. Its gene-to-gene pairs are inferred by rule, often only because both genes are linked to the same chemical, so the cited papers may not show a direct effect.

DUSP18 is affected by 2-methylcholine [PMID 21179406]; CGP 52608 [PMID 28238834]; N(alpha)-methyl-L-tryptophan [PMID 31054353]; Resveratrol [PMID 23557933]; aflatoxin B1 [PMID 30157460]; benzene [PMID 19162166]; cyclosporin A [PMID 25562108]; diazinon [PMID 22964155]; doxorubicin [PMID 29803840]; paracetamol [PMID 29067470]; sunitinib [PMID 31533062]; temozolomide [PMID 31758290]; urethane [PMID 28818685]; valproic acid [PMID 15901671, 17963808, 21427059, 23179753, 25979313, 28001369]; zoledronic acid [PMID 20977926].
DUSP18 is in a complex with RORA.